Coactivator dependent signaling regulates various biological functions, and deregulation causes diseases
Transcriptional Coregulators: Emerging Roles of SRC-family of Coactivators in Disease Pathology. Subhamoy Dasgupta, et al. J Mol Endocrinol. ;53(2):R47-R59. PMC4152414, Figure 2

Coactivator dependent signaling regulates various biological functions, and deregulation causes diseases. Several extracellular stimuli such as growth factors- EGF (epidermal growth factor) and IGF (insulin-like growth factors); cytokines- IL-6 (interlukein-6) and TNFα (tumor necrosis factor-α) and steroid hormones trigger downstream signaling pathway activating coactivator-dependent complex assembly. In addition, alterations in the energy status (ATP/ADP ratio), nutrient signaling, and cellular stress can also promote coactivator recruitment on target gene promoters. Coactivators such as steroid receptor activators (SRCs) then bind to nuclear receptors (NRs) or several other transcription factors to stimulate gene transcription. This coactivator dependent gene activation is highly selective, and intricately regulated by several mechanisms (described in the text) stimulating specific cellular functions. In contrast, deregulated expression and activation of coactivators lead to perturbed signaling pathway resulting in disease pathology.

Automatic matches of the figure's words to Homo sapiens gene names (unchecked): IL6, BMAL1, CLOCK
